SOL4 (SGD:S000003480)
Organism: Saccharomyces cerevisiae S288C
Type: Gene Ontology causal activity model

Annotated activities:
- SOL4 has 6-phosphogluconolactonase activity [genetic interaction: PMID 15454531]
- SOL4 acts in pentose-phosphate shunt, oxidative branch [curator inference: PMID 15454531]
Other statements:
- SOL4 (located in cytoplasm) [high throughput direct assay: PMID 14562095]
- SOL4 (located in cytosol) [direct assay: PMID 15454531]
- SOL4 (located in nucleus) [high throughput direct assay: PMID 14562095]